Organism: Rattus norvegicus
Source: CORUM
Cell line: brain
Purification: coimmunoprecipitation
Reference: PMID 11707603

Subunits (2):
- Stx1a (syntaxin 1A): Syntaxin-1A
- Snap29 (synaptosome associated protein 29): Synaptosomal-associated protein 29

Complex: SNARE complex (Stx1a, Snap29)
SNARE (N-ethylmaleimide-sensitive factor attachment protein receptor) complexes are responsible for membrane fusion in the secretory pathway.
Functions: vesicle fusion; synaptic vesicle transport; synaptic vesicle exocytosis
